A KEGG ortholog group

Pathways
- Cytokine-cytokine receptor interaction (map04060)
- Neuroactive ligand-receptor interaction (map04080)
- Hormone signaling (map04081)
- AMPK signaling pathway (map04152)
- JAK-STAT signaling pathway (map04630)
- map04900 (map04900)
- Adipocytokine signaling pathway (map04920)
- Non-alcoholic fatty liver disease (map04932)

Diseases
- Leptin receptor deficiency (H02060)

Functional classification
- KEGG Orthology (KO) > Brite Hierarchies > Protein families: signaling and cellular processes > Cytokine receptors
- KEGG Orthology (KO) > Brite Hierarchies > Protein families: signaling and cellular processes > CD molecules
- Cytokine receptors > Interleukin receptor families > Prolactin receptor family
- CD molecules > Proteins

Name of this ortholog: leptin receptor
KEGG ortholog K05062
Symbol: LEPR, CD295

Genes in model organisms
- Homo sapiens (human): LEPR
- Mus musculus (house mouse): Lepr
- Rattus norvegicus (rat): Lepr
- Danio rerio (zebrafish): lepr

References
- Tartaglia LA et al. Identification and expression cloning of a leptin receptor, OB-R. Cell 83:1263-71 (1995) PMID:8548812
- Villanueva EC and Myers MG Jr. Leptin receptor signaling and the regulation of mammalian physiology. Int J Obes (Lond) 32 Suppl 7:S8-12 (2008) doi:10.1038/ijo.2008.232
